ARMCX3 (Homo sapiens): relations recorded in Comparative Toxicogenomics Database
Pathway Commons computed the links between genes from records about chemicals. Many just mean that two genes share a chemical or a treatment in the cited papers.

ARMCX3 has its expression controlled by ESR2 [PMID 20884965]; FGF2 [PMID 37664457]; NOG [PMID 27188386].
ARMCX3 is affected by 17beta-hydroxy-5alpha-androstan-3-one [PMID 29581250]; 4,4'-sulfonyldiphenol [PMID 34186270]; 8-Br-cAMP [PMID 22079614]; Arsenic Trioxide [PMID 30093655]; Bisphenol B [PMID 34186270]; FR900359 [PMID 37730182]; N(alpha)-methyl-L-tryptophan [PMID 31054353]; Resveratrol [PMID 23557933]; aflatoxin B1 [PMID 27153756]; all-trans-retinoic acid [PMID 23724009, 30093655]; arsenite(3-) [PMID 23974009]; benzo[a]pyrene [PMID 27901495]; bisphenol A [PMID 34186270, 37664457]; copper(II) sulfate [PMID 19549813]; cyclosporin A [PMID 20106945, 21632981, 25562108, 27989131]; dorsomorphin [PMID 27188386]; ethyl methanesulfonate [PMID 23649840]; genistein [PMID 20884965]; hydrogen peroxide [PMID 20044591]; ivermectin [PMID 32959892]; methotrexate [PMID 24449571]; methyl methanesulfonate [PMID 23649840]; perfluorooctanoic acid [PMID 26879310]; phenylmercury acetate [PMID 26272509, 27188386]; potassium chromate [PMID 22714537].
ARMCX3 is affected by sodium arsenite [PMID 28595984, 34032870]; sunitinib [PMID 31533062]; temozolomide [PMID 31758290]; testosterone enanthate [PMID 17440010]; thapsigargin [PMID 22378314]; tunicamycin [PMID 22378314]; valproic acid [PMID 21427059, 28001369].